MNXR151467: phenyllactate:NAD+ oxidoreductase

Reaction: NADH (MNXM10) + H(+) (MNXM1) + 3-phenylpyruvate (MNXM730221) = (R)-3-phenyllactate (MNXM726662) + NAD(+) (MNXM8)
Mass and charge balanced.
Compounds:
- NADH (MNXM10; chebi:57945), C21H27N7O14P2, charge -2, SMILES NC(=O)C1=CN([C@@H]2O[C@H](COP(=O)([O-])OP(=O)([O-])OC[C@H]3O[C@@H](N4C=NC5=C4N=CN=C5N)[C@H](O)[C@@H]3O)[C@@H](O)[C@H]2O)C=CC1
- H(+) (MNXM1; mnx:PROTON), H, charge 1, SMILES [H+]
- 3-phenylpyruvate (MNXM730221; chebi:18005), C9H7O3, charge -1, SMILES O=C([O-])C(=O)CC1=CC=CC=C1
- (R)-3-phenyllactate (MNXM726662; chebi:11009), C9H9O3, charge -1, SMILES O=C([O-])[C@H](O)CC1=CC=CC=C1
- NAD(+) (MNXM8; chebi:57540), C21H26N7O14P2, charge -1, SMILES NC(=O)C1=CC=C[N+]([C@@H]2O[C@H](COP(=O)([O-])OP(=O)([O-])OC[C@H]3O[C@@H](N4C=NC5=C4N=CN=C5N)[C@H](O)[C@@H]3O)[C@@H](O)[C@H]2O)=C1
EC numbers: 1.1.1; 1.1.1.110 (aromatic 2-oxoacid reductase); 1.1.1.222 (Transferred entry: 1.1.1.110); 1.1.1.237 (hydroxyphenylpyruvate reductase); 1.1.1.27 (L-lactate dehydrogenase); 1.1.1.28 (D-lactate dehydrogenase); 1.1.1.96 (Transferred entry: 1.1.1.37)

The same reaction in each source database:
- KEGG R01370 (phenyllactate:NAD+ oxidoreductase): Phenyllactate + NAD+ <=> Phenylpyruvate + NADH + H+
- MetaCyc RXN-10816: (R)-3-(phenyl)lactate + NAD+ <= 3-phenyl-2-oxopropanoate + NADH + H+
- Rhea 38351: (R)-3-phenyllactate + NAD(+) = 3-phenylpyruvate + NADH + H(+)
- SABIO-RK 1572: NAD+ + Phenyllactate = NADH + H+ + Phenylpyruvate
- ModelSEED rxn00997 (Phenyllactate:NAD+ oxidoreductase; R01370): NAD + PLCT = NADH + H+ + Phenylpyruvate
- ModelSEED rxn47548: NAD + (R)-phenyllactate = NADH + H+ + Phenylpyruvate
- VMH PLACOR: Nicotinamide adenine dinucleotide + Phenyllactate => h + Nicotinamide adenine dinucleotide - reduced + keto-phenylpyruvate
